Kinetic measurements of one enzymatic reaction
Pseudomonas sp.: 4-chlorobenzoate---CoA ligase (EC 6.2.1.33).
  - forward direction; rate law Michaelis-Menten; recombinant; pH 7.5, 25 °C; concentration(Mg2+) 0.007 M, concentration(4-Chlorobenzoate) 1e-05 to 0.000125 M, concentration(Coenzyme A) 0.0008 M, concentration(ATP) 0.005 M, kcat 29 ± 1 s^-1, kcat/Km(4-Chlorobenzoate) 3.4e+06 M^-1 s^-1, Km(4-Chlorobenzoate) 8.5e-06 ± 9e-08 M, concentration(unknown compound) 3.2e-08 M
  - forward direction; rate law Michaelis-Menten; recombinant; pH 7.5, 25 °C; concentration(4-Chlorobenzoate) 0.00025 M, kcat 35 ± 1 s^-1, concentration(unknown compound) 3.2e-08 M, concentration(ATP) 0.005 M, concentration(Coenzyme A) 3.2e-05 to 0.0004 M, Km(Coenzyme A) 7e-05 ± 6e-06 M, concentration(Mg2+) 0.007 M
  - forward direction; rate law Michaelis-Menten; recombinant; pH 8.5, 25 °C; kcat 32 ± 2 s^-1, concentration(ATP) 0.005 M, concentration(4-Chlorobenzoate) 0.00025 M, concentration(unknown compound) 3.2e-08 M, concentration(Mg2+) 0.007 M, Km(Coenzyme A) 0.00032 ± 4e-05 M, concentration(Coenzyme A) 3.2e-05 to 0.0004 M
  - forward direction; rate law Michaelis-Menten; recombinant; pH 7.5, 25 °C; concentration(4-Chlorobenzoate) 0.00025 M, Km(ATP) 0.000104 ± 5e-06 M, concentration(Coenzyme A) 0.0008 M, concentration(ATP) 0.0001 to 0.001 M, concentration(unknown compound) 3.2e-08 M, kcat 24.2 ± 0.4 s^-1, concentration(Mg2+) 0.0005 M
  - forward direction; rate law Michaelis-Menten; recombinant; pH 7.5, 25 °C; concentration(Mn2+) 0.0005 M, concentration(4-Chlorobenzoate) 0.00025 M, Km(ATP) 4.3e-05 ± 2e-06 M, concentration(ATP) 0.0001 to 0.001 M, concentration(Coenzyme A) 0.0008 M, kcat 24.2 ± 0.2 s^-1, concentration(unknown compound) 3.2e-08 M
  - forward direction; rate law Michaelis-Menten; recombinant; pH 7.5, 25 °C; concentration(4-Chlorobenzoate) 0.00025 M, concentration(unknown compound) 3.2e-08 M, concentration(ATP) 0.0001 to 0.001 M, Km(ATP) 5.9e-05 ± 3e-06 M, kcat 33 ± 4 s^-1, concentration(Co2+) 0.0005 M, concentration(Coenzyme A) 0.0008 M
Pseudomonas sp.: 4-chlorobenzoate---CoA ligase (EC 6.2.1.33), A5JTM6. Source: Acyl-adenylate motif of the acyl-adenylate/thioester-forming enzyme superfamily: a site-directed mutagenesis study with the Pseudomonas sp. strain CBS3 4-chlorobenzoate:coenzyme A ligase (PMID 9398293).
  - forward direction; activated by Mg2+; rate law Michaelis-Menten; recombinant; pH 7.5, 25 °C; concentration(Mg2+) 0.005 M, concentration(unknown compound) 3.5e-08 M, concentration(ATP) 0.0035 M, concentration(4-Chlorobenzoate) 5e-06 to 0.002 M, concentration(Coenzyme A) 0.001 M, kcat 34 ± 2 s^-1, Km(4-Chlorobenzoate) 1.4e-05 ± 2e-06 M
  - forward direction; activated by Mg2+; rate law Michaelis-Menten; recombinant; pH 7.5, 25 °C; concentration(Mg2+) 0.005 M, kcat 54 ± 2 s^-1, concentration(4-Chlorobenzoate) 0.002 M, concentration(ATP) 0.00015 to 0.009 M, concentration(Coenzyme A) 0.001 M, concentration(unknown compound) 3.5e-08 M, Km(ATP) 0.000308 ± 1.4e-05 M
  - forward direction; activated by Mg2+; rate law Michaelis-Menten; recombinant; pH 7.5, 25 °C; concentration(Coenzyme A) 2e-05 to 0.002 M, concentration(4-Chlorobenzoate) 0.002 M, Km(Coenzyme A) 8.5e-05 ± 4e-06 M, concentration(Mg2+) 0.005 M, concentration(ATP) 0.0035 M, kcat 39 ± 1 s^-1, concentration(unknown compound) 3.5e-08 M
  - forward direction; activated by Mg2+

Reaction: ATP + Coenzyme A + 4-Chlorobenzoate <-> Diphosphate + AMP + 4-Chlorobenzoyl-CoA (SABIO-RK)